AhR transcription in mammalian cells and the putative mechanism of AhR activation
Aryl hydrocarbon receptor activation mediates kidney disease and renal cell carcinoma. Hui Zhao, et al. J Transl Med. 2019;17:302. PMC6727512, F1

AhR transcription in mammalian cells and the putative mechanism of AhR activation. The inactive form of AhR occurs in the cytoplasm as a complex with chaperone proteins, including HSP90, P23 and XAP2. Multiple exogenous and endogenous AhR ligands from the environment, diet, host metabolism and gut microbiome induce a conformational alteration in AhR, exposing the nuclear localization signal to activate nuclear shuttling. Once in the nucleus, AhR forms a heterodimeric complex, with ARNT binding to the XRE sequence motif 5′-GCGTG-3′. This induces the expression of its target genes, such as CYP1A1, CYP1A2, CYP1B1 and COX-2, which are involved in the inflammatory response and xenobiotic metabolism. Furthermore, AhR mediates AhR repressor expression, abrogating the formation of the AhR/ARNT heterodimer and inhibiting its transcriptional activity. Moreover, AhR forms as a Cul4B-based E3 ubiquitin ligase complex, inducing selective protein degradation. AhR regulation signalling can be controlled via nuclear export and subsequent AhR degradation through the ubiquitin–proteasome signalling pathway. In addition to this canonical pathway, signalling through AhR can also be mediated through interactions with other regulatory proteins, such as oestrogen receptor, NF-κB and RB

Possible Homo sapiens genes, matched automatically to the figure's text: AHR, CUL4B, POLL, POLI, AHRR, CYP1A2, CYP1B1
Possible Mus musculus genes, matched automatically to the figure's text: Ahr, Cul4b, Poll, Pol1, Poli, Ahrr, Cyp1a2, Cyp1b1
